Curated chemical-gene interactions, Comparative Toxicogenomics Database
Organism: Mus musculus

The compound results in decreased expression of protein:
- mt-Co1 (PMID 17187420)

The compound results in increased mutagenesis of gene:
- Notch1 (PMID 18798262)

Interactions in context:
- Uridine inhibits the reaction [the compound results in decreased expression of COX1 protein] (PMID 17187420, 20032772)
- HTR2A gene results in increased susceptibility to the compound (PMID 17888573)

Compound: Zalcitabine (MeSH D016047)
